Candidate Homo sapiens genes, from OCR of the figure and alias matching: EGF, AR, BTC, JUN, SHE, MTOR, BED, NRG4

Caption: ERBB signaling pathway. ERBB signaling pathway in human taken from KEGG [].
Paper: Gene set analysis exploiting the topology of a pathway. Maria Sofia Massa, et al. BMC Syst Biol. 2010;4:121-121. PMC2945950, F2
Pathway figure: ERBB signaling pathway
